MOCO_RNA_motif - Thermotogales
Thermotogales, RegPrecise 3

Biological process: Molybdopterin biosynthesis; Molybdenum homeostasis
Effector: Molybdenum
Regulator family: RF01055
Regulator type: RNA regulatory element
Genomes: Petrotoga mobilis SJ95 (10 genes); Thermotoga lettingae TMO (1 genes)

Regulated gene orthologs, most conserved first:
- modA (Molybdenum ABC transporter, substrate-binding protein (TC 3.A.1.8.1)): 1 of 2 genomes (Pmob_0379)
- modB (Molybdenum transport system permease protein ModB (TC 3.A.1.8.1)): 1 of 2 genomes (Pmob_0378)
- modC (Molybdenum transport ATP-binding protein ModC (TC 3.A.1.8.1)): 1 of 2 genomes (Pmob_0377)
- mobB (Molybdopterin-guanine dinucleotide biosynthesis protein MobB): 1 of 2 genomes (Pmob_0376)
- moeA (Molybdopterin biosynthesis protein MoeA): 1 of 2 genomes (Pmob_0375)
- moaA (Molybdenum cofactor biosynthesis protein MoaA): 1 of 2 genomes (Pmob_0373)
- moaC (Molybdenum cofactor biosynthesis protein MoaC): 1 of 2 genomes (Pmob_0372)
- COG2258 (Uncharacterized protein conserved in bacteria): 1 of 2 genomes (Pmob_0371)
- moaB (Molybdenum cofactor biosynthesis protein MoaB): 1 of 2 genomes (Pmob_0370)
- rocA (Delta-1-pyrroline-5-carboxylate dehydrogenase (EC 1.5.1.12)): 1 of 2 genomes (Tlet_1448)
